SAT1
Organism: Homo sapiens
Identifier: P21673
Protein name: Diamine acetyltransferase 1

Regulation collected from pathway and interaction resources:
- CSNK1A1 (Casein kinase I isoform alpha) activates SAT1 [NetworKIN, Wang; PMID 17570479]
- CSNK2A1 (Casein kinase II subunit alpha) acts on SAT1 [HPRD, PhosphoPoint, PhosphoSite, SIGNOR, iPTMnet, phosphoELM; PMID 8954982]
- CSNK2A2 (Casein kinase II subunit alpha') acts on SAT1 [HPRD, PhosphoPoint, PhosphoSite, SIGNOR, iPTMnet, phosphoELM; PMID 8954982]
- EPHB6 (Ephrin type-B receptor 6) acts on SAT1 [HPRD, PhosphoPoint, SPIKE; PMID 16169070]
- FOSB+JUN complex induces transcription of SAT1 [ExTRI, HTRI, NTNU.Curated; PMID 12713736, 20460526]
- FOSB+JUNB complex induces transcription of SAT1 [ExTRI, HTRI, NTNU.Curated; PMID 12713736, 20460526]
- FOSB+JUND complex induces transcription of SAT1 [ExTRI, HTRI, NTNU.Curated; PMID 12713736, 20460526]
- FOSL1+JUN complex induces transcription of SAT1 [ExTRI, HTRI, NTNU.Curated; PMID 12713736, 20460526]
- FOSL1+JUNB complex induces transcription of SAT1 [ExTRI, HTRI, NTNU.Curated; PMID 12713736, 20460526]
- FOSL1+JUND complex induces transcription of SAT1 [ExTRI, HTRI, NTNU.Curated; PMID 12713736, 20460526]
- FOSL2+JUN complex induces transcription of SAT1 [ExTRI, HTRI, NTNU.Curated; PMID 12713736, 20460526]
- FOSL2+JUNB complex induces transcription of SAT1 [ExTRI, HTRI, NTNU.Curated; PMID 12713736, 20460526]
- FOSL2+JUND complex induces transcription of SAT1 [ExTRI, HTRI, NTNU.Curated; PMID 12713736, 20460526]
- FOS+JUN complex induces transcription of SAT1 [ExTRI, HTRI, NTNU.Curated; PMID 12713736, 20460526]
- FOS+JUNB complex induces transcription of SAT1 [ExTRI, HTRI, NTNU.Curated; PMID 12713736, 20460526]
- FOS+JUND complex induces transcription of SAT1 [ExTRI, HTRI, NTNU.Curated; PMID 12713736, 20460526]
- JUN complex induces transcription of SAT1 [ExTRI, HTRI, NTNU.Curated; PMID 12713736, 20460526]
- JUNB complex induces transcription of SAT1 [ExTRI, HTRI, NTNU.Curated; PMID 12713736, 20460526]
- JUNB+JUND complex induces transcription of SAT1 [ExTRI, HTRI, NTNU.Curated; PMID 12713736, 20460526]
- JUND complex induces transcription of SAT1 [ExTRI, HTRI, NTNU.Curated; PMID 12713736, 20460526]
- JUN+JUNB complex induces transcription of SAT1 [ExTRI, HTRI, NTNU.Curated; PMID 12713736, 20460526]
- JUN+JUND complex induces transcription of SAT1 [ExTRI, HTRI, NTNU.Curated; PMID 12713736, 20460526]
- PPARG (Peroxisome proliferator-activated receptor gamma) induces transcription of SAT1 [DoRothEA-A, ExTRI, GEREDB, HTRI, HTRIdb, NTNU.Curated, RegNetwork, TRED, TRRUST, DoRothEA confidence A; PMID 14506281, 14750214]
- JUN (Transcription factor Jun) induces transcription of SAT1 [NTNU.Curated; PMID 12713736]
- JUND (Transcription factor JunD) induces transcription of SAT1 [ExTRI, HTRI, HTRIdb, NTNU.Curated, DoRothEA confidence D; PMID 20460526]
- PPARA (Peroxisome proliferator-activated receptor alpha) induces transcription of SAT1 [ExTRI, NTNU.Curated; PMID 14506281]
- PPARD (Peroxisome proliferator-activated receptor delta) induces transcription of SAT1 [ARACNe-GTEx, DoRothEA-A, HTRI, HTRIdb, TRRUST, DoRothEA confidence A; PMID 14506281]
- Phosphorylation at Thr10 by CSNK2A2 [HPRD, KEA, phosphoELM; PMID 8954982]; CSNK2A1 [HPRD, KEA, phosphoELM; PMID 8954982]
- Phosphorylation at Ser146 by CSNK2A2 [HPRD, KEA, PhosphoSite, SIGNOR, phosphoELM; PMID 8954982]; CSNK2A1 [HPRD, KEA, PhosphoSite, SIGNOR, phosphoELM; PMID 8954982]
- Phosphorylation at Ser149 by CSNK2A2 [HPRD, KEA, PhosphoSite, SIGNOR, phosphoELM; PMID 8954982]; CSNK2A1 [HPRD, KEA, PhosphoSite, SIGNOR, phosphoELM; PMID 8954982]
- Binding partners, no direction known: ABCB8 [HPRD, SPIKE; PMID 16169070]; APLP1 [HPRD, SPIKE; PMID 16169070]; B4GALT3 [HPRD, SPIKE; PMID 16169070]; CASP7 [HuRI, IntAct; PMID 25416956, 32296183]; CCDC90B [HPRD, SPIKE; PMID 16169070]; CCHCR1 [HuRI, IntAct; PMID 25416956, 32296183]; CEP126 [HPRD, SPIKE; PMID 16169070, 17145710]; CHD3 [HPRD, SPIKE; PMID 16169070]; COPS6 [HPRD, SPIKE; PMID 16169070]; CRMP1 [HPRD, SPIKE; PMID 16169070]; DGKZ [HPRD, SPIKE; PMID 16169070]; DIPK1B [HuRI, IntAct; PMID 25416956, 32296183]; DMRT3 [HuRI, IntAct; PMID 25416956, 32296183]; DNPEP [HPRD, SPIKE; PMID 16189514]; EEF1G [HPRD, SPIKE; PMID 16169070]; ERG28 [HPRD, SPIKE; PMID 16169070]; EVA1A [HPRD, SPIKE; PMID 16169070, 17145710]; FAM86C1P [HPRD, HuRI, SPIKE; PMID 16189514, 17145710]; FTSJ3 [HPRD, SPIKE; PMID 16189514]; FUNDC2 [HPRD, SPIKE; PMID 16169070]; GBP2 [HPRD, SPIKE; PMID 16169070]; GDF9 [HPRD, SPIKE; PMID 16169070]; HOXB6 [HPRD, SPIKE; PMID 16189514]; HOXB9 [HPRD, IntAct, SPIKE; PMID 16189514, 19060904, 25416956]; HSPE1 [HPRD, SPIKE; PMID 16169070]; INO80C [HPRD, SPIKE; PMID 16169070]; KAT5 [HPRD, SPIKE; PMID 16169070]; KAT7 [HPRD, SPIKE; PMID 16169070]; KCNA4 [HPRD, HuRI, IntAct, SPIKE; PMID 16169070, 32296183]; LNX1 [HPRD, HuRI, IntAct, SPIKE; PMID 16189514, 25416956, 29892012, 32296183, 16713569]
- Binding partners, no direction known: LRIF1 [HPRD, SPIKE; PMID 16169070]; LUC7L2 [HPRD, SPIKE; PMID 16169070]; MED31 [HPRD, SPIKE; PMID 16169070]; NIF3L1 [HuRI, IntAct, SPIKE; PMID 19060904, 32296183]; NMRK2 [HPRD, SPIKE; PMID 16169070]; PTN [HPRD, SPIKE; PMID 16169070, 16713569]; RBM17 [HPRD, HuRI, IntAct, SPIKE; PMID 16189514, 21516116, 25416956, 31515488, 32296183]; RPLP1 [HPRD, SPIKE; PMID 16169070]; SARAF [HPRD, SPIKE; PMID 16169070, 17145710]; SAT1 [DIP, HINT, HPRD, IntAct; PMID 16455797, 16544326, 17516632, 8670140, 16189514, 25416956]; SAT2 [HINT, HPRD, HuRI, IntAct, SPIKE; PMID 33961781, 16189514, 31515488, 32296183]; SEPHS1 [HPRD, SPIKE; PMID 16169070]; SETDB1 [HPRD, SPIKE; PMID 16169070]; TACO1 [HPRD, HuRI, IntAct, SPIKE; PMID 16189514, 32296183, 17145710]; TCF25 [HPRD, HuRI, IntAct, SPIKE; PMID 16189514, 19060904, 21516116, 25416956, 31515488, 32296183, 17145710]; TLE1 [HPRD, SPIKE; PMID 16169070]; TP53 [HPRD, SPIKE; PMID 16169070, 16713569]; TSC22D4 [HPRD, SPIKE; PMID 16189514, 16713569]; UNC119 [HPRD, SPIKE; PMID 16169070]; UTP14A [HPRD, SPIKE; PMID 16169070]; ZHX1 [HPRD, SPIKE; PMID 16169070, 16713569]

Intercellular roles and location: intracellular